Compound: 3,4,6-Trichlorocatechol
KEGG compound C12831

Properties
  Formula: C6H3Cl3O2
  Exact mass: 211.9199
  Mol weight: 213.44

Reactions
  3,4,6-Trichloro-cis-1,2-dihydroxycyclohexa-3,5-diene + NAD+ <=> 3,4,6-Trichlorocatechol + NADH + H+ (R06832, EC 1.3.1.119)
  3,4,6-Trichlorocatechol + Oxygen <=> 2,3,5-Trichloro-cis,cis-muconate (R06833, EC 1.13.11.-)

Pathways
  Chlorocyclohexane and chlorobenzene degradation (map00361)
  Metabolic pathways (map01100)
  Microbial metabolism in diverse environments (map01120)
  Degradation of aromatic compounds (map01220)

Cross-references
  CAS: 32139-72-3
  PubChem: 583220
  ChEBI: 32971
  NIKKAJI: J569.887A
